Candidate Homo sapiens genes, from OCR of the figure and alias matching: CYP27A1, CYP7A1, CYP7B1, CYP8B1

Caption: A. Primary bile acids can be synthesized by two pathways in hepatocytes. The classic bile acid synthesis pathway is considered the primary pathway in humans. In this pathway, cholesterol is first converted to 7α-hydroxycholesterol (7α-HOC) by the rate-limiting enzyme cholesterol 7α-hydroxylase (CYP7A1) in the endoplasmic reticulum. 7α-hydroxy-4 cholesten-3-one (C4) is a common precursor for chenodeoxycholic acid(CDCA) and cholic acid (CA). Sterol 12α-hydroxylase (CYP8B1) catalyzes the C-12 hydroxylation of C4, which leads to the synthesis of CA. In the alternative pathway, cholesterol is first converted to 27-hydroxycholesterol (27-HOC) by mitochondrial sterol 27-hydroxylase (CYP27A1). Oxysterol 7α-hydroxylase (CYP7B1) then catalyzes C-7 hydroxylation. The alternative pathway only produces CDCA. B. Cholesterol and cholic acid molecular structures.
Paper: Bile acid receptors link nutrient sensing to metabolic regulation. Jibiao Li, et al. Liver Res. 2017 Jun;1(1):17-25. PMC5662125, F1
Pathway figure: Bile acid receptors link nutrient sensing to metabolic regulation
